Metformin
Xenopus laevis, Comparative Toxicogenomics Database, MeSH D008687

Interactions in context:
- Metformin inhibits the reaction [[6-fluorotestosterone co-treated with Norgestrel] binds to and results in increased activity of AR.L protein] (PMID 33049310)
